RNF146: pathway-derived functional interactions
Reactome functional interaction network. Organism: Homo sapiens.

RNF146 acts on [catalysis, shared input] RPS27A, UBA52, UBB, UBC.
RNF146 acts on [catalysis] PTEN.
RNF146 is acted on by [catalysis] ADRM1, PSMA1, PSMA2, PSMA3, PSMA4, PSMA5, PSMA6, PSMA7, PSMB1, PSMB2, PSMB3, PSMB4, PSMB5, PSMB6, PSMB7, PSMC1, PSMC2, PSMC3, PSMC4, PSMC5, PSMC6, PSMD1, PSMD11, PSMD12, PSMD13, PSMD14, PSMD2, PSMD3, PSMD6, PSMD7, PSMD8, SEM1, USP34.
RNF146 is functionally linked, without direction, to [same complex, shared input] AXIN1, AXIN2, TNKS, TNKS2.